Signalling family: PSAP signalling
Organism: Homo sapiens
Source: CellChatDB v2

Ligand -> receptor pairs (+ joins subunits):
1. PSAP -> GPR37L1 (secreted signaling; PMID 23690594)
2. PSAP -> GPR37 (secreted signaling; PMID 23690594)

Ligand-side genes: PSAP (Prosaposin)
Receptor genes: GPR37 (Prosaposin receptor GPR37); GPR37L1 (G protein-coupled receptor 37-like 1)